PHF2 (Homo sapiens): relations recorded in Comparative Toxicogenomics Database
Pathway Commons computed the links between genes from records about chemicals. Many just mean that two genes share a chemical or a treatment in the cited papers.

PHF2 has its expression controlled by INS [PMID 28628672]; NOG [PMID 27188386].
PHF2 has its state changed by AQP7 [PMID 11972053, 32406909]; AQP9 [PMID 11972053, 19341753, 32406909]; AS3MT [PMID 28537708, 32406909]; CTSL [PMID 23968587, 32406909]; GSTO1 [PMID 16930657, 32406909]; PNP [PMID 12928150, 19248796, 32406909]; SLCO1B1 [PMID 16479312, 32406909].
PHF2 is affected by 1-Hydroxypyrene [PMID 21854004]; 3-isobutyl-1-methyl-7H-xanthine [PMID 28628672]; FR900359 [PMID 37730182]; L-ascorbic acid [PMID 26424790]; all-trans-retinoic acid [PMID 33167477]; aristolochic acid A [PMID 33212167]; arsenite(3-) [PMID 32406909]; benzo[a]pyrene [PMID 27901495]; bisphenol A [PMID 25047013, 25181051, 28628672, 33376534]; butanal [PMID 26079696]; caffeine [PMID 35688186]; coumarin [PMID 35688186]; dexamethasone [PMID 26424790, 28628672]; dorsomorphin [PMID 27188386]; doxorubicin [PMID 29803840]; glycerol 2-phosphate [PMID 26424790]; indometacin [PMID 28628672]; methyl methanesulfonate [PMID 23649840]; propanal [PMID 26079696]; tert-butyl hydroperoxide [PMID 15336504]; trichostatin A [PMID 28542535]; valproic acid [PMID 15901671, 23179753, 24383497, 25979313, 26272509, 27188386 and 1 more].
PHF2 is in a complex with G3BP1.